MNXR156040: Very-long-chain enoyl-CoA reductase (20:0 forming)

Reaction: (2E)-eicosenoyl-CoA (MNXM1092946) + NADPH (MNXM738702) = eicosanoyl-CoA (MNXM1103962) + NADP(+) (MNXM5)
Not balanced or not checked.

The same reaction in each source database:
- BiGG EAR200_c (Very-long-chain enoyl-CoA reductase (20:0 forming)): Nicotinamide adenine dinucleotide phosphate + Arachidyl coenzyme A = H+ + Nicotinamide adenine dinucleotide phosphate - reduced + (2E)-eicosenoyl-CoA
